Organism: Escherichia coli K-12 MG1655
Source: RegulonDB 14.5
Location: 2074779-2078134, forward strand
Promoter sequences: the transcription start is the capital letter

Genes in order:
1. yeeR (b2001): CP4-44 prophage; inner membrane protein YeeR
2. yeeS (b2002): CP4-44 prophage; RadC-like JAB domain-containing protein YeeS
3. yeeT (b2003): CP4-44 prophage; DUF987 domain-containing protein YeeT
4. cbeA (b2004): CP4-44 prophage; cytoskeleton bundling-enhancing antitoxin CbeA
5. cbtA (b2005): CP4-44 prophage; cytoskeleton-binding toxin CbtA
6. yeeW (b2006): CP4-44 prophage; putative uncharacterized protein YeeW

Transcription units:
- yeeR, yeeS, yeeT, cbeA, cbtA, yeeW. Weak evidence.

Operon: yeeRST-cbeA-cbtA-yeeW
